Regulon: Cobalamin regulon
Organism: Prosthecochloris vibrioformis DSM 265
Source: RegPrecise 3
Regulator type: RNA regulatory element
Size: 17 genes in 4 operons
Method: comparative genomics reconstruction; positions are relative to the first gene's start codon
Biological process: Cobalamin biosynthesis
Effector: Adenosylcobalamin
Regulator family: RF00174
Regulog: Cobalamin - Chlorobiales

Regulated operons:
Operon Cvib_0806
  Element: ATCATACTTGAACCT... at -248 (score 92.8)
  Cvib_0806: Hypothetical protein
Operon btuB7-btuF-cbiP-cobD-cbiB-pduO-btuC-btuD-PF01261-cobU-cobT-cobS
  Element: GTTCTTTCAGCGTAG... at -302 (score 75.1)
  btuB7 (Cvib_0812): Outer membrane vitamin B12 receptor BtuB
  btuF (Cvib_0813): Vitamin B12 ABC transporter, B12-binding component BtuF
  cbiP (Cvib_0814): Cobyric acid synthase
  cobD (Cvib_0815): L-threonine 3-O-phosphate decarboxylase (EC 4.1.1.81)
  cbiB (Cvib_0816): Adenosylcobinamide-phosphate synthase
  pduO (Cvib_0817): Cob(I)alamin adenosyltransferase PduO (EC 2.5.1.17)
  btuC (Cvib_0818): Vitamin B12 ABC transporter, permease component BtuC
  btuD (Cvib_0819): Vitamin B12 ABC transporter, ATPase component BtuD
  PF01261 (Cvib_0820): Xylose isomerase domain protein TIM barrel
  cobU (Cvib_0821): Adenosylcobinamide-phosphate guanylyltransferase (EC 2.7.7.62)
  cobT (Cvib_0822): Nicotinate-nucleotide--dimethylbenzimidazole phosphoribosyltransferase (EC 2.4.2.21)
  cobS (Cvib_0823): Cobalamin-5-phosphate synthase CobS
Operon nrdD-nrdG-cbiA
  Element: TTCTTTCATTGTATG... at -356 (score 78)
  nrdD (Cvib_0807): Ribonucleotide reductase of class III (anaerobic), large subunit (EC 1.17.4.2)
  nrdG (Cvib_0808): Ribonucleotide reductase of class III (anaerobic), activating protein (EC 1.97.1.4)
  cbiA (Cvib_0809): Cobyrinic acid a,c-diamide synthase CbiA
Operon aldH
  Element: CTGATGCATGAGGTG... at -317 (score 82)
  aldH (Cvib_0810): Putative alcohole dehydrogenase
